# citronellol degradation (PWY-6670)

Organism: Pseudomonas aeruginosa PAO1
Source: PAMDB

## Proteins
citronellyl-CoA dehydrogenase, AtuD (atuD, PA2889)

## Metabolites
cis-geranyl-CoA; ATP; coenzyme+A; citronellyll-CoA; AMP; diphosphate; H2O; H+